EYA2 (eyes absent homolog 2 (Drosophila))
Signalling relations curated in SPIKE. Organism: Homo sapiens.

Member of: EYA (family)
Downstream: EYA2 activates (+) H2AX by dephosphorylation [Krishnan 2009, PMID 19351884] [Cook 2009, PMID 19234442]
Interacts with: SIX1 (IP) [PMID 16189514]; DMRTB1 (IP) [PMID 16189514, 16713569]; RBPMS (IP) [PMID 16189514, 16713569]; GNAI2 (IP) [PMID 16189514]; GNAZ (IP) [PMID 16189514]